# ZFPL1
Organism: Homo sapiens
Identifier: O95159
Protein name: Zinc finger protein-like 1

Regulation collected from pathway and interaction resources:
1. BIRC6+RPS27A complex activates ZFPL1 [SIGNOR; PMID 34199813]
2. BIRC6+UBA52 complex activates ZFPL1 [SIGNOR; PMID 34199813]
3. BIRC6+UBB complex activates ZFPL1 [SIGNOR; PMID 34199813]
4. BIRC6+UBC complex activates ZFPL1 [SIGNOR; PMID 34199813]
5. RPS27A+UBE2A complex activates ZFPL1 [SIGNOR; PMID 34199813]
6. RPS27A+UBE2B complex activates ZFPL1 [SIGNOR; PMID 34199813]
7. RPS27A+UBE2C complex activates ZFPL1 [SIGNOR; PMID 34199813]
8. RPS27A+UBE2D1 complex activates ZFPL1 [SIGNOR; PMID 34199813]
9. RPS27A+UBE2D2 complex activates ZFPL1 [SIGNOR; PMID 34199813]
10. RPS27A+UBE2D3 complex activates ZFPL1 [SIGNOR; PMID 34199813]
11. RPS27A+UBE2D4 complex activates ZFPL1 [SIGNOR; PMID 34199813]
12. RPS27A+UBE2E1 complex activates ZFPL1 [SIGNOR; PMID 34199813]
13. RPS27A+UBE2E2 complex activates ZFPL1 [SIGNOR; PMID 34199813]
14. RPS27A+UBE2E3 complex activates ZFPL1 [SIGNOR; PMID 34199813]
15. RPS27A+UBE2G1 complex activates ZFPL1 [SIGNOR; PMID 34199813]
16. RPS27A+UBE2G2 complex activates ZFPL1 [SIGNOR; PMID 34199813]
17. RPS27A+UBE2H complex activates ZFPL1 [SIGNOR; PMID 34199813]
18. RPS27A+UBE2I complex activates ZFPL1 [SIGNOR; PMID 34199813]
19. RPS27A+UBE2J1 complex activates ZFPL1 [SIGNOR; PMID 34199813]
20. RPS27A+UBE2J2 complex activates ZFPL1 [SIGNOR; PMID 34199813]
21. RPS27A+UBE2K complex activates ZFPL1 [SIGNOR; PMID 34199813]
22. RPS27A+UBE2L3 complex activates ZFPL1 [SIGNOR; PMID 34199813]
23. RPS27A+UBE2L5 complex activates ZFPL1 [SIGNOR; PMID 34199813]
24. RPS27A+UBE2L6 complex activates ZFPL1 [SIGNOR; PMID 34199813]
25. RPS27A+UBE2M complex activates ZFPL1 [SIGNOR; PMID 34199813]
26. RPS27A+UBE2N complex activates ZFPL1 [SIGNOR; PMID 34199813]
27. RPS27A+UBE2NL complex activates ZFPL1 [SIGNOR; PMID 34199813]
28. RPS27A+UBE2Q1 complex activates ZFPL1 [SIGNOR; PMID 34199813]
29. RPS27A+UBE2Q2 complex activates ZFPL1 [SIGNOR; PMID 34199813]
30. RPS27A+UBE2R2 complex activates ZFPL1 [SIGNOR; PMID 34199813]
31. RPS27A+UBE2S complex activates ZFPL1 [SIGNOR; PMID 34199813]
32. RPS27A+UBE2T complex activates ZFPL1 [SIGNOR; PMID 34199813]
33. RPS27A+UBE2U complex activates ZFPL1 [SIGNOR; PMID 34199813]
34. RPS27A+UBE2V1 complex activates ZFPL1 [SIGNOR; PMID 34199813]
35. RPS27A+UBE2V2 complex activates ZFPL1 [SIGNOR; PMID 34199813]
36. RPS27A+UBE2W complex activates ZFPL1 [SIGNOR; PMID 34199813]
37. RPS27A+UBE2Z complex activates ZFPL1 [SIGNOR; PMID 34199813]
38. UBA52+UBE2A complex activates ZFPL1 [SIGNOR; PMID 34199813]
39. UBA52+UBE2B complex activates ZFPL1 [SIGNOR; PMID 34199813]
40. UBA52+UBE2C complex activates ZFPL1 [SIGNOR; PMID 34199813]
41. UBA52+UBE2D1 complex activates ZFPL1 [SIGNOR; PMID 34199813]
42. UBA52+UBE2D2 complex activates ZFPL1 [SIGNOR; PMID 34199813]
43. UBA52+UBE2D3 complex activates ZFPL1 [SIGNOR; PMID 34199813]
44. UBA52+UBE2D4 complex activates ZFPL1 [SIGNOR; PMID 34199813]
45. UBA52+UBE2E1 complex activates ZFPL1 [SIGNOR; PMID 34199813]
46. UBA52+UBE2E2 complex activates ZFPL1 [SIGNOR; PMID 34199813]
47. UBA52+UBE2E3 complex activates ZFPL1 [SIGNOR; PMID 34199813]
48. UBA52+UBE2G1 complex activates ZFPL1 [SIGNOR; PMID 34199813]
49. UBA52+UBE2G2 complex activates ZFPL1 [SIGNOR; PMID 34199813]
50. UBA52+UBE2H complex activates ZFPL1 [SIGNOR; PMID 34199813]
51. UBA52+UBE2I complex activates ZFPL1 [SIGNOR; PMID 34199813]
52. UBA52+UBE2J1 complex activates ZFPL1 [SIGNOR; PMID 34199813]
53. UBA52+UBE2J2 complex activates ZFPL1 [SIGNOR; PMID 34199813]
54. UBA52+UBE2K complex activates ZFPL1 [SIGNOR; PMID 34199813]
55. UBA52+UBE2L3 complex activates ZFPL1 [SIGNOR; PMID 34199813]
56. UBA52+UBE2L5 complex activates ZFPL1 [SIGNOR; PMID 34199813]
57. UBA52+UBE2L6 complex activates ZFPL1 [SIGNOR; PMID 34199813]
58. UBA52+UBE2M complex activates ZFPL1 [SIGNOR; PMID 34199813]
59. UBA52+UBE2N complex activates ZFPL1 [SIGNOR; PMID 34199813]
60. UBA52+UBE2NL complex activates ZFPL1 [SIGNOR; PMID 34199813]
61. UBA52+UBE2Q1 complex activates ZFPL1 [SIGNOR; PMID 34199813]
62. UBA52+UBE2Q2 complex activates ZFPL1 [SIGNOR; PMID 34199813]
63. UBA52+UBE2R2 complex activates ZFPL1 [SIGNOR; PMID 34199813]
64. UBA52+UBE2S complex activates ZFPL1 [SIGNOR; PMID 34199813]
65. UBA52+UBE2T complex activates ZFPL1 [SIGNOR; PMID 34199813]
66. UBA52+UBE2U complex activates ZFPL1 [SIGNOR; PMID 34199813]
67. UBA52+UBE2V1 complex activates ZFPL1 [SIGNOR; PMID 34199813]
68. UBA52+UBE2V2 complex activates ZFPL1 [SIGNOR; PMID 34199813]
69. UBA52+UBE2W complex activates ZFPL1 [SIGNOR; PMID 34199813]
70. UBA52+UBE2Z complex activates ZFPL1 [SIGNOR; PMID 34199813]
71. UBB+UBE2A complex activates ZFPL1 [SIGNOR; PMID 34199813]
72. UBB+UBE2B complex activates ZFPL1 [SIGNOR; PMID 34199813]
73. UBB+UBE2C complex activates ZFPL1 [SIGNOR; PMID 34199813]
74. UBB+UBE2D1 complex activates ZFPL1 [SIGNOR; PMID 34199813]
75. UBB+UBE2D2 complex activates ZFPL1 [SIGNOR; PMID 34199813]
76. UBB+UBE2D3 complex activates ZFPL1 [SIGNOR; PMID 34199813]
77. UBB+UBE2D4 complex activates ZFPL1 [SIGNOR; PMID 34199813]
78. UBB+UBE2E1 complex activates ZFPL1 [SIGNOR; PMID 34199813]
79. UBB+UBE2E2 complex activates ZFPL1 [SIGNOR; PMID 34199813]
80. UBB+UBE2E3 complex activates ZFPL1 [SIGNOR; PMID 34199813]
81. UBB+UBE2G1 complex activates ZFPL1 [SIGNOR; PMID 34199813]
82. UBB+UBE2G2 complex activates ZFPL1 [SIGNOR; PMID 34199813]
83. UBB+UBE2H complex activates ZFPL1 [SIGNOR; PMID 34199813]
84. UBB+UBE2I complex activates ZFPL1 [SIGNOR; PMID 34199813]
85. UBB+UBE2J1 complex activates ZFPL1 [SIGNOR; PMID 34199813]
86. UBB+UBE2J2 complex activates ZFPL1 [SIGNOR; PMID 34199813]
87. UBB+UBE2K complex activates ZFPL1 [SIGNOR; PMID 34199813]
88. UBB+UBE2L3 complex activates ZFPL1 [SIGNOR; PMID 34199813]
89. UBB+UBE2L5 complex activates ZFPL1 [SIGNOR; PMID 34199813]
90. UBB+UBE2L6 complex activates ZFPL1 [SIGNOR; PMID 34199813]
91. UBB+UBE2M complex activates ZFPL1 [SIGNOR; PMID 34199813]
92. UBB+UBE2N complex activates ZFPL1 [SIGNOR; PMID 34199813]
93. UBB+UBE2NL complex activates ZFPL1 [SIGNOR; PMID 34199813]
94. UBB+UBE2Q1 complex activates ZFPL1 [SIGNOR; PMID 34199813]
95. UBB+UBE2Q2 complex activates ZFPL1 [SIGNOR; PMID 34199813]
96. UBB+UBE2R2 complex activates ZFPL1 [SIGNOR; PMID 34199813]
97. UBB+UBE2S complex activates ZFPL1 [SIGNOR; PMID 34199813]
98. UBB+UBE2T complex activates ZFPL1 [SIGNOR; PMID 34199813]
99. UBB+UBE2U complex activates ZFPL1 [SIGNOR; PMID 34199813]
100. UBB+UBE2V1 complex activates ZFPL1 [SIGNOR; PMID 34199813]
101. UBB+UBE2V2 complex activates ZFPL1 [SIGNOR; PMID 34199813]
102. UBB+UBE2W complex activates ZFPL1 [SIGNOR; PMID 34199813]
103. UBB+UBE2Z complex activates ZFPL1 [SIGNOR; PMID 34199813]
104. UBC+UBE2A complex activates ZFPL1 [SIGNOR; PMID 34199813]
105. UBC+UBE2B complex activates ZFPL1 [SIGNOR; PMID 34199813]
106. UBC+UBE2C complex activates ZFPL1 [SIGNOR; PMID 34199813]
107. UBC+UBE2D1 complex activates ZFPL1 [SIGNOR; PMID 34199813]
108. UBC+UBE2D2 complex activates ZFPL1 [SIGNOR; PMID 34199813]
109. UBC+UBE2D3 complex activates ZFPL1 [SIGNOR; PMID 34199813]
110. UBC+UBE2D4 complex activates ZFPL1 [SIGNOR; PMID 34199813]
111. UBC+UBE2E1 complex activates ZFPL1 [SIGNOR; PMID 34199813]
112. UBC+UBE2E2 complex activates ZFPL1 [SIGNOR; PMID 34199813]
113. UBC+UBE2E3 complex activates ZFPL1 [SIGNOR; PMID 34199813]
114. UBC+UBE2G1 complex activates ZFPL1 [SIGNOR; PMID 34199813]
115. UBC+UBE2G2 complex activates ZFPL1 [SIGNOR; PMID 34199813]
116. UBC+UBE2H complex activates ZFPL1 [SIGNOR; PMID 34199813]
117. UBC+UBE2I complex activates ZFPL1 [SIGNOR; PMID 34199813]
118. UBC+UBE2J1 complex activates ZFPL1 [SIGNOR; PMID 34199813]
119. UBC+UBE2J2 complex activates ZFPL1 [SIGNOR; PMID 34199813]
120. UBC+UBE2K complex activates ZFPL1 [SIGNOR; PMID 34199813]
121. UBC+UBE2L3 complex activates ZFPL1 [SIGNOR; PMID 34199813]
122. UBC+UBE2L5 complex activates ZFPL1 [SIGNOR; PMID 34199813]
123. UBC+UBE2L6 complex activates ZFPL1 [SIGNOR; PMID 34199813]
124. UBC+UBE2M complex activates ZFPL1 [SIGNOR; PMID 34199813]
125. UBC+UBE2N complex activates ZFPL1 [SIGNOR; PMID 34199813]
126. UBC+UBE2NL complex activates ZFPL1 [SIGNOR; PMID 34199813]
127. UBC+UBE2Q1 complex activates ZFPL1 [SIGNOR; PMID 34199813]
128. UBC+UBE2Q2 complex activates ZFPL1 [SIGNOR; PMID 34199813]
129. UBC+UBE2R2 complex activates ZFPL1 [SIGNOR; PMID 34199813]
130. UBC+UBE2S complex activates ZFPL1 [SIGNOR; PMID 34199813]
131. UBC+UBE2T complex activates ZFPL1 [SIGNOR; PMID 34199813]
132. UBC+UBE2U complex activates ZFPL1 [SIGNOR; PMID 34199813]
133. UBC+UBE2V1 complex activates ZFPL1 [SIGNOR; PMID 34199813]
134. UBC+UBE2V2 complex activates ZFPL1 [SIGNOR; PMID 34199813]
135. UBC+UBE2W complex activates ZFPL1 [SIGNOR; PMID 34199813]
136. UBC+UBE2Z complex activates ZFPL1 [SIGNOR; PMID 34199813]
137. E2F4 (Transcription factor E2F4) regulates transcription of ZFPL1 [ENCODE-proximal, HTRIdb; PMID 17531812]
138. Binding partners, no direction known: ATP5MF [HPRD, SPIKE; PMID 16169070]; ERGIC3 [HINT, HuRI, IntAct; PMID 33961781, 32296183]

Intercellular roles and location: intracellular, transmembrane, transmembrane predicted